Possible Homo sapiens genes, matched automatically to the figure's text: EPHB2, MAPK1, MAPK3, MAPK8, MAPK9, MAPK10, CRK, MAPK14, AIMP2, GRAP2, AHSA1, POLDIP2, MAPK11, MAPK12, MAPK13

Caption: Involvement of the MAPK pathway in carvacrol and thymol treatment in cancer.
Paper: Antitumor Effects of Carvacrol and Thymol: A Systematic Review. Laeza Alves Sampaio, et al. Front Pharmacol. 2021;12:702487. PMC8293693, F7
Pathway figure: Antitumor Effects of Carvacrol and Thymol: A Systematic Review
